Reaction: succinyl-CoA + (S)-malate = succinate + (S)-malyl-CoA
Mass and charge balanced.
Compounds:
- succinyl-CoA (MNXM1104774; chebi:57292), C25H35N7O19P3S, charge -5, SMILES CC(C)(COP(=O)([O-])OP(=O)([O-])OC[C@H]1O[C@@H](N2C=NC3=C2N=CN=C3N)[C@H](O)[C@@H]1OP(=O)([O-])[O-])[C@@H](O)C(=O)NCCC(=O)NCCSC(=O)CCC(=O)[O-]
- (S)-malate (MNXM1107192; chebi:15589), C4H4O5, charge -2, SMILES O=C([O-])C[C@H](O)C(=O)[O-]
- succinate (MNXM25; chebi:30031), C4H4O4, charge -2, SMILES O=C([O-])CCC(=O)[O-]
- (S)-malyl-CoA (MNXM730062; chebi:57317), C25H35N7O20P3S, charge -5, SMILES CC(C)(COP(=O)([O-])OP(=O)([O-])OC[C@H]1O[C@@H](N2C=NC3=C2N=CN=C3N)[C@H](O)[C@@H]1OP(=O)([O-])[O-])[C@@H](O)C(=O)NCCC(=O)NCCSC(=O)C[C@H](O)C(=O)[O-]

The same reaction in each source database:
- KEGG: Succinyl-CoA + (S)-Malate <=> Succinate + L-Malyl-CoA
- MetaCyc: succinyl-CoA + (S)-malate <=> succinate + (S)-malyl-CoA
- Rhea: succinyl-CoA + (S)-malate = (S)-malyl-CoA + succinate
- ModelSEED: Succinyl-CoA + L-Malate = Succinate + Malyl-CoA
- VMH: h + Succinyl-CoA + L-malate => Succinate + Malyl-CoA (iSO783)

Names: succinyl-CoA:(S)-malate CoA-transferase; succinyl-CoA:malate CoA-transferase; R00406; succinyl-CoA--L-malate CoA-transferase
EC numbers: 2.8.3.-; 2.8.3.22 (succinyl-CoA--L-malate CoA-transferase)
Source identifiers: KEGG R00406, MetaCyc RXN-8964, Rhea 38255, ModelSEED rxn00286, VMH SUCCOAT
MetaNetX MNXR106517
